Fructose and mannose metabolism in Streptococcus pneumoniae R6
Subsystem of Dias2019 - GSM model of S. pneumoniae R6 (BioModels BIOMD0000001090), a genome-scale metabolic model of Streptococcus pneumoniae R6. It holds 6 reactions and 8 genes.

1. D-Mannose6-phosphate<=>beta-D-Fructose6-phosphate (R01819_C3_cytop), EC 5.3.1.8
   D-Mannose 6-phosphate <=> beta-D-Fructose 6-phosphate  (cytoplasmic)
   Genes: pmi

2. ATP+beta-D-Fructose6-phosphate=>ADP+beta-D-Fructose1,6-bisphosphate (R04779_C3_cytop), EC 2.7.1.11
   beta-D-Fructose 6-phosphate + ATP => ADP + beta-D-Fructose 1,6-bisphosphate  (cytoplasmic)
   Genes: pfkA or fruB or lacC

3. beta-D-Fructose1,6-bisphosphate<=>Glyceronephosphate+D-Glyceraldehyde3-phosphate (R01070_C3_cytop), EC 4.1.2.13
   beta-D-Fructose 1,6-bisphosphate <=> D-Glyceraldehyde 3-phosphate + Glycerone phosphate  (cytoplasmic)
   Genes: fba

4. D-Glyceraldehyde3-phosphate<=>Glyceronephosphate (R01015_C3_cytop), EC 5.3.1.1
   D-Glyceraldehyde 3-phosphate <=> Glycerone phosphate  (cytoplasmic)
   Genes: tpiA

5. D-Mannitol1-phosphate+NAD+<=>beta-D-Fructose6-phosphate+NADH+H+ (R02703_C3_cytop), EC 1.1.1.17
   D-Mannitol 1-phosphate + NAD+ <=> NADH + H+ + beta-D-Fructose 6-phosphate  (cytoplasmic)
   Genes: mtlD

6. ATP+beta-D-Fructose=>ADP+beta-D-Fructose6-phosphate (R00867_C3_cytop), EC 2.7.1.1, 2.7.1.4
   beta-D-Fructose + ATP => beta-D-Fructose 6-phosphate + ADP  (cytoplasmic)
   Genes: scrK

Genes: tpiA, pmi, pfkA, fruB, lacC, scrK, fba, mtlD